A glycan

[Properties]
  Mass: 681.6
  Composition: (FucNAc4Ac)1 (Lgro-L3,9dmanNon-2-ulop5NAc7NFormyl-onic)1 (Xyl)1

Name of this glycan: (FucNAc4Ac)1 (Lgro-L3,9dmanNon-2-ulop5NAc7NFormyl-onic)1 (Xyl)1
KEGG glycan G08487

[Cross-references]
  CCSD
  GlyTouCan: G69544HW
  JCGGDB: JCGG-STR014030
